triptolide
Homo sapiens, Comparative Toxicogenomics Database, MeSH C001899

Triptolide results in decreased expression of protein:
- CCNA1, CCNB1, CCND1, CDK1, CDK2, MYC (PMID 12533674)
- ABCB11, ABCC2, ABCC4, MDM2 (PMID 36990132)
- BCL2, HES1, NOTCH1, TXN (PMID 30394310)
- EZH2, SUV39H1 (PMID 19879315)
- DUSP1 (PMID 17507666)
- ICAM1 (PMID 17931847)
- KEAP1 (PMID 30682494)
- MKI67 (PMID 24842335)
- RORC (PMID 38115356)

Triptolide results in increased expression of protein:
- CYP2E1, IL6, TNF (PMID 34758665)
- MAP1LC3B, SOD2 (PMID 31218727)
- PTEN, TXNIP (PMID 30394310)
- GPT (PMID 30682494)
- H2AX (PMID 36990132)

Triptolide results in decreased expression of mRNA:
- HES1, NOTCH1 (PMID 30394310)
- IL17A, RORC (PMID 38115356)
- BIRC3 (PMID 15972136)
- ICAM1 (PMID 17931847)
- NFE2L2 (PMID 30682494)

Triptolide results in increased expression of mRNA:
- CYP2E1, IL6, TNF (PMID 34758665)
- NR3C1 (PMID 19330649)

Triptolide results in increased activity of protein:
- CASP3 (PMID 15972136)
- CASP7 (PMID 21640813)
- GPT (PMID 34758665)

Triptolide results in increased cleavage of protein:
- CASP3, PARP1 (PMID 12533674)

Triptolide results in increased phosphorylation of protein:
- H2AX (PMID 31218727)
- RELA (PMID 34758665)

Triptolide results in increased expression of protein modified form:
- CASP3 (PMID 30394310)

Triptolide results in decreased activity of protein:
- CAT (PMID 34758665)

Triptolide affects the expression of protein:
- CDKN1A (PMID 36990132)

Triptolide affects the localization of protein:
- NFE2L2 (PMID 30682494)

Triptolide results in decreased phosphorylation of protein:
- NFE2L2 (PMID 30682494)

Triptolide results in decreased expression of protein modified form:
- NOTCH1 (PMID 30394310)

Interactions in context:
- triptolide inhibits the reaction [cobaltous chloride results in increased expression of CA9 protein] (PMID 24842335)
- NFE2L2 protein inhibits the reaction [triptolide results in increased cleavage of CASP3 protein] (PMID 36990132)
- TP53 protein affects the reaction [triptolide results in increased cleavage of CASP3 protein] (PMID 36990132)
- triptolide results in increased activity of and results in increased cleavage of CASP3 protein (PMID 19233258)
- Chlormethiazole inhibits the reaction [triptolide results in decreased activity of CAT protein] (PMID 34758665)
- pyrazole promotes the reaction [triptolide results in decreased activity of CAT protein] (PMID 34758665)
- triptolide inhibits the reaction [cobaltous chloride results in increased expression of CD24 protein] (PMID 24842335)
- triptolide inhibits the reaction [cobaltous chloride results in increased expression of CD44 protein] (PMID 24842335)
- triptolide inhibits the reaction [[Lipopolysaccharides co-treated with IFNG protein] results in increased expression of CD80 protein] (PMID 15663903)
- triptolide inhibits the reaction [[Lipopolysaccharides co-treated with IFNG protein] results in increased expression of CD86 protein] (PMID 15663903)
- NFE2L2 protein inhibits the reaction [triptolide affects the expression of CDKN1A protein] (PMID 36990132)
- sulforaphane inhibits the reaction [triptolide affects the expression of CDKN1A protein] (PMID 36990132)
- triptolide inhibits the reaction [CGB3 protein results in increased abundance of Progesterone] (PMID 22592319)
- triptolide inhibits the reaction [Acetylcholine results in increased activity of [CHRNA3 protein binds to CHRNB2 protein]] (PMID 39914504)
- triptolide inhibits the reaction [Acetylcholine results in increased activity of [CHRNA3 protein binds to CHRNB4 protein]] (PMID 39914504)
- triptolide inhibits the reaction [deoxynivalenol results in increased secretion of CXCL8 protein] (PMID 20633634)
- triptolide inhibits the reaction [TAC1 protein results in increased expression of CXCL8 protein] (PMID 20348278)
- [Colforsin co-treated with triptolide] results in decreased expression of CYP11A1 mRNA (PMID 31557376)
- [Colforsin co-treated with triptolide] results in decreased expression of CYP11B1 mRNA (PMID 31557376)
- [Colforsin co-treated with triptolide] results in decreased expression of CYP11B2 mRNA (PMID 31557376)
- [Colforsin co-treated with triptolide] results in decreased expression of CYP17A1 mRNA (PMID 31557376)
- [Colforsin co-treated with triptolide] results in decreased expression of CYP21A2 mRNA (PMID 31557376)
- catalpol inhibits the reaction [triptolide results in increased expression of GPT protein] (PMID 30682494)
- catalpol promotes the reaction [Saponins inhibits the reaction [triptolide results in increased expression of GPT protein]] (PMID 30682494)
- Chlormethiazole inhibits the reaction [triptolide results in increased activity of GPT protein] (PMID 34758665)
- NFE2L2 protein affects the reaction [catalpol promotes the reaction [Saponins inhibits the reaction [triptolide results in increased expression of GPT protein]]] (PMID 30682494)
- NFE2L2 protein affects the reaction [Saponins promotes the reaction [catalpol inhibits the reaction [triptolide results in increased expression of GPT protein]]] (PMID 30682494)
- NFE2L2 protein affects the reaction [triptolide results in increased expression of GPT protein] (PMID 30682494)
- pyrazole promotes the reaction [triptolide results in increased activity of GPT protein] (PMID 34758665)
- Saponins inhibits the reaction [triptolide results in increased expression of GPT protein] (PMID 30682494)
- Saponins promotes the reaction [catalpol inhibits the reaction [triptolide results in increased expression of GPT protein]] (PMID 30682494)
- [Colforsin co-treated with triptolide] results in decreased expression of HMGCR mRNA (PMID 31557376)
- [triptolide co-treated with catalpol co-treated with Saponins] results in increased expression of HMOX1 protein (PMID 30682494)
- [triptolide co-treated with catalpol] results in increased expression of HMOX1 protein (PMID 30682494)
- [triptolide co-treated with Saponins] results in increased expression of HMOX1 protein (PMID 30682494)
- [Colforsin co-treated with triptolide] results in decreased expression of HSD3B2 mRNA (PMID 31557376)
- HSPA1A results in decreased susceptibility to triptolide (PMID 19546256)
- triptolide inhibits the reaction [[Lipopolysaccharides co-treated with IFNG protein] results in increased expression of [IL12A protein binds to IL12B protein]] (PMID 15663903)
- triptolide inhibits the reaction [[Lipopolysaccharides co-treated with IFNG protein] results in increased expression of IL12B protein] (PMID 15663903)
- Chlormethiazole inhibits the reaction [triptolide results in increased expression of IL6 mRNA] (PMID 34758665)
- Chlormethiazole inhibits the reaction [triptolide results in increased expression of IL6 protein] (PMID 34758665)
- pyrazole promotes the reaction [triptolide results in increased expression of IL6 mRNA] (PMID 34758665)
- pyrazole promotes the reaction [triptolide results in increased expression of IL6 protein] (PMID 34758665)
- triptolide results in decreased expression of and results in decreased phosphorylation of JAK2 protein (PMID 38115356)
- triptolide inhibits the reaction [Asbestos, Crocidolite results in decreased phosphorylation of MAPK14 protein] (PMID 17507666)
- triptolide inhibits the reaction [FSL-1 lipoprotein, synthetic results in increased expression of MMP9 mRNA] (PMID 25200491)
- triptolide inhibits the reaction [FSL-1 lipoprotein, synthetic results in increased secretion of MMP9 protein] (PMID 25200491)
- triptolide inhibits the reaction [Luteolin inhibits the reaction [decabromobiphenyl ether results in increased expression of MYLK protein]] (PMID 33675858)
- [catalpol co-treated with Saponins co-treated with triptolide] affects the localization of NFE2L2 protein (PMID 30682494)
- [catalpol co-treated with triptolide] affects the localization of NFE2L2 protein (PMID 30682494)
- catalpol inhibits the reaction [Saponins inhibits the reaction [triptolide results in decreased phosphorylation of NFE2L2 protein]] (PMID 30682494)
- catalpol inhibits the reaction [triptolide results in decreased expression of NFE2L2 mRNA] (PMID 30682494)
- NFE2L2 protein affects the reaction [triptolide results in decreased expression of NFE2L2 protein] (PMID 36990132)
- NFE2L2 protein inhibits the reaction [triptolide results in increased expression of TP53 protein] (PMID 36990132)
- [Saponins co-treated with triptolide] affects the localization of NFE2L2 protein (PMID 30682494)
- Saponins inhibits the reaction [triptolide results in decreased phosphorylation of NFE2L2 protein] (PMID 30682494)
- Saponins promotes the reaction [catalpol inhibits the reaction [triptolide results in decreased expression of NFE2L2 mRNA]] (PMID 30682494)
- Saponins promotes the reaction [[triptolide co-treated with catalpol] results in increased expression of NFE2L2 protein] (PMID 30682494)
- triptolide affects the reaction [NFE2L2 protein binds to TP53 protein] (PMID 36990132)
- [triptolide co-treated with catalpol] results in increased expression of NFE2L2 protein (PMID 30682494)
- [triptolide co-treated with Saponins] results in increased expression of NFE2L2 protein (PMID 30682494)
- triptolide results in decreased expression of and affects the localization of NFE2L2 protein (PMID 36990132)
- NOTCH1 protein modified form inhibits the reaction [triptolide results in decreased expression of TXN protein] (PMID 30394310)
- catalpol promotes the reaction [[triptolide co-treated with Saponins] results in increased expression of NQO1 protein] (PMID 30682494)
- Saponins promotes the reaction [[triptolide co-treated with catalpol] results in increased expression of NQO1 protein] (PMID 30682494)
- [triptolide co-treated with catalpol] results in increased expression of NQO1 protein (PMID 30682494)
- [triptolide co-treated with Saponins] results in increased expression of NQO1 protein (PMID 30682494)
- triptolide inhibits the reaction [Rifampin results in increased activity of NR1I2 protein] (PMID 35678845)
- triptolide results in increased expression of and results in increased phosphorylation of NR3C1 protein (PMID 19330649)
- triptolide inhibits the reaction [cobaltous chloride results in increased expression of PROM1 protein] (PMID 24842335)
- Chlormethiazole inhibits the reaction [triptolide results in increased phosphorylation of RELA protein] (PMID 34758665)
- pyrazole promotes the reaction [triptolide results in increased phosphorylation of RELA protein] (PMID 34758665)
- triptolide affects the reaction [SLCO1B1 protein results in increased uptake of 2',7'-dichlorofluorescein] (PMID 34958783)
- triptolide inhibits the reaction [cobaltous chloride results in increased expression of SOX2 protein] (PMID 24842335)
- triptolide results in decreased expression of and results in decreased phosphorylation of STAT3 protein (PMID 38115356)
- triptolide inhibits the reaction [TARDBP protein binds to TARDBP protein] (PMID 23891805)
- triptolide inhibits the reaction [Luteolin inhibits the reaction [decabromobiphenyl ether results in decreased expression of TJP1 protein]] (PMID 33675858)
- Chlormethiazole inhibits the reaction [triptolide results in increased expression of TNF mRNA] (PMID 34758665)
- Chlormethiazole inhibits the reaction [triptolide results in increased expression of TNF protein] (PMID 34758665)
- pyrazole promotes the reaction [triptolide results in increased expression of TNF mRNA] (PMID 34758665)
- pyrazole promotes the reaction [triptolide results in increased expression of TNF protein] (PMID 34758665)
- triptolide inhibits the reaction [Lipopolysaccharides results in increased secretion of TNF protein] (PMID 17678712)
- sulforaphane inhibits the reaction [triptolide results in increased expression of TP53 protein] (PMID 36990132)
- triptolide results in increased acetylation of and results in increased phosphorylation of TP53 protein (PMID 36990132)
- triptolide results in increased expression of and affects the localization of TP53 protein (PMID 36990132)
- triptolide inhibits the reaction [Allura Red AC Dye results in increased expression of TPH1 mRNA] (PMID 36539404)
- [Idarubicin co-treated with triptolide] affects the expression of XIAP protein (PMID 18922616)

Effects on cell and tissue processes:
- triptolide results in decreased activation of protein kinase B activity, in Hep G2 Cells (PMID 30394310)
- triptolide promotes the reaction [Cytarabine results in increased apoptotic process], in Cell Line, Tumor (PMID 18922616)
- triptolide promotes the reaction [Cytarabine results in increased apoptotic process], in Tumor Cells, Cultured (PMID 18922616)
- triptolide promotes the reaction [Idarubicin results in increased apoptotic process], in Cell Line, Tumor (PMID 18922616)
- triptolide promotes the reaction [Idarubicin results in increased apoptotic process], in Tumor Cells, Cultured (PMID 18922616)
- triptolide results in increased cell death, in Hep G2 Cells (PMID 29902661)
- catalpol affects the reaction [triptolide affects cell growth], in Hepatocytes, Cell Line (PMID 30682494)
- [catalpol co-treated with Saponins] affects the reaction [triptolide affects cell growth], in Hepatocytes, Cell Line (PMID 30682494)
- Saponins affects the reaction [triptolide affects cell growth], in Hepatocytes, Cell Line (PMID 30682494)
- triptolide affects cell growth, in Hepatocytes, Cell Line (PMID 30682494)
- triptolide results in decreased cell growth, in Hep G2 Cells (PMID 29902661)
- triptolide results in decreased cell growth, in Hepatocytes, Stem Cells (PMID 29902661)
- triptolide results in decreased cell growth, in Hepatocytes, Cells, Cultured (PMID 29902661)
- triptolide promotes the reaction [Atorvastatin results in decreased cellular metabolic process], in Hep G2 Cells (PMID 33600922)
- triptolide results in decreased cellular metabolic process, in HeLa Cells (PMID 36990132)
- triptolide inhibits the reaction [Colforsin results in increased corticosteroid hormone secretion], in Adrenal Cortex, Cell Line, Tumor (PMID 31557376)
- triptolide inhibits the reaction [[Colforsin results in increased corticosteroid hormone secretion] which results in increased secretion of Cortisone], in Adrenal Cortex, Cell Line, Tumor (PMID 31557376)
- triptolide inhibits the reaction [Colforsin results in increased corticosterone secretion], in Adrenal Cortex, Cell Line, Tumor (PMID 31557376)
- triptolide inhibits the reaction [Colforsin results in increased cortisol secretion], in Adrenal Cortex, Cell Line, Tumor (PMID 31557376)
- triptolide promotes the reaction [Colforsin results in increased estradiol secretion], in Adrenal Cortex, Cell Line, Tumor (PMID 31557376)
- [catalpol co-treated with Saponins] inhibits the reaction [triptolide results in decreased glutathione biosynthetic process], in Hepatocytes, Cell Line (PMID 30682494)
- catalpol inhibits the reaction [triptolide results in decreased glutathione biosynthetic process], in Hepatocytes, Cell Line (PMID 30682494)
- NFE2L2 protein affects the reaction [[catalpol co-treated with Saponins] inhibits the reaction [triptolide results in decreased glutathione biosynthetic process]], in Hepatocytes, Cell Line (PMID 30682494)
- NFE2L2 protein affects the reaction [triptolide results in decreased glutathione biosynthetic process], in Hepatocytes, Cell Line (PMID 30682494)
- Saponins inhibits the reaction [triptolide results in decreased glutathione biosynthetic process], in Hepatocytes, Cell Line (PMID 30682494)
- triptolide results in decreased glutathione biosynthetic process, in Hepatocytes, Cell Line (PMID 30682494)
- Chlormethiazole inhibits the reaction [[triptolide affects glutathione metabolic process] which results in decreased abundance of Glutathione], in Hepatocytes, Cell Line, Transformed (PMID 34758665)
- pyrazole promotes the reaction [[triptolide affects glutathione metabolic process] which results in decreased abundance of Glutathione], in Hepatocytes, Cell Line, Transformed (PMID 34758665)
- triptolide affects glutathione metabolic process, in Hepatocytes, Cell Line, Transformed (PMID 34758665)
- [triptolide affects glutathione metabolic process] which results in decreased abundance of Glutathione, in Hepatocytes, Cell Line, Transformed (PMID 34758665)
- Chlormethiazole inhibits the reaction [triptolide results in increased L-aspartate:2-oxoglutarate aminotransferase activity], in Hepatocytes, Cell Line, Transformed (PMID 34758665)
- pyrazole promotes the reaction [triptolide results in increased L-aspartate:2-oxoglutarate aminotransferase activity], in Hepatocytes, Cell Line, Transformed (PMID 34758665)
- triptolide results in increased L-aspartate:2-oxoglutarate aminotransferase activity, in Hepatocytes, Cell Line, Transformed (PMID 34758665)
- Chlormethiazole inhibits the reaction [[triptolide results in increased lipid oxidation] which results in increased abundance of Malondialdehyde], in Hepatocytes, Cell Line, Transformed (PMID 34758665)
- pyrazole promotes the reaction [[triptolide results in increased lipid oxidation] which results in increased abundance of Malondialdehyde], in Hepatocytes, Cell Line, Transformed (PMID 34758665)
- triptolide results in increased lipid oxidation, in Hepatocytes, Cell Line, Transformed (PMID 34758665)
- [triptolide results in increased lipid oxidation] which results in increased abundance of Malondialdehyde, in Hepatocytes, Cell Line, Transformed (PMID 34758665)
- NFE2L2 protein inhibits the reaction [[triptolide affects mitotic cell cycle process] which results in increased mitotic S phase], in HeLa Cells (PMID 36990132)
- TP53 protein affects the reaction [[triptolide affects mitotic cell cycle process] which results in increased mitotic S phase], in HeLa Cells (PMID 36990132)
- triptolide affects mitotic cell cycle process, in HeLa Cells (PMID 36990132)
- [triptolide affects mitotic cell cycle process] which results in increased mitotic S phase, in HeLa Cells (PMID 36990132)
- triptolide results in increased negative regulation of cell population proliferation, in Hep G2 Cells (PMID 30394310)
- triptolide results in increased negative regulation of cell population proliferation, in Colon, Cell Line, Tumor (PMID 35678845)
- triptolide results in increased negative regulation of DNA biosynthetic process, in Hep G2 Cells (PMID 31218727)
- triptolide results in increased negative regulation of RNA biosynthetic process, in Hep G2 Cells (PMID 31218727)
- triptolide results in increased negative regulation of transcription by RNA polymerase II, in Hep G2 Cells (PMID 31218727)
- triptolide results in increased positive regulation of apoptotic process, in Breast, Cell Line, Tumor (PMID 12533674)
- triptolide inhibits the reaction [cobaltous chloride results in increased positive regulation of cellular response to hypoxia], in Pancreatic Ducts, Cell Line, Tumor (PMID 24842335)
- triptolide results in increased positive regulation of cysteine-type endopeptidase activity involved in apoptotic process, in Breast, Cell Line, Tumor (PMID 12533674)
- triptolide inhibits the reaction [[Lipopolysaccharides co-treated with IFNG protein] results in increased positive regulation of interleukin-12 production], in Cell Line, Tumor (PMID 15663903)
- triptolide results in increased positive regulation of membrane permeability, in Hep G2 Cells, Cell Nucleus (PMID 31218727)
- triptolide results in increased positive regulation of mitochondrial membrane potential, in Hep G2 Cells (PMID 31218727)
- triptolide results in increased positive regulation of reactive oxygen species biosynthetic process, in Hep G2 Cells (PMID 30394310)
- triptolide promotes the reaction [Colforsin results in increased progesterone secretion], in Adrenal Cortex, Cell Line, Tumor (PMID 31557376)
- [catalpol co-treated with Saponins] inhibits the reaction [triptolide results in increased reactive oxygen species biosynthetic process], in Hepatocytes, Cell Line (PMID 30682494)
- catalpol inhibits the reaction [triptolide results in increased reactive oxygen species biosynthetic process], in Hepatocytes, Cell Line (PMID 30682494)
- Saponins inhibits the reaction [triptolide results in increased reactive oxygen species biosynthetic process], in Hepatocytes, Cell Line (PMID 30682494)
- triptolide results in increased reactive oxygen species biosynthetic process, in Hepatocytes, Cell Line (PMID 30682494)
- Chlormethiazole inhibits the reaction [[triptolide results in increased reactive oxygen species metabolic process] which results in increased abundance of Reactive Oxygen Species], in Hepatocytes, Cell Line, Transformed (PMID 34758665)
- pyrazole promotes the reaction [[triptolide results in increased reactive oxygen species metabolic process] which results in increased abundance of Reactive Oxygen Species], in Hepatocytes, Cell Line, Transformed (PMID 34758665)
- [triptolide affects reactive oxygen species metabolic process] which results in increased abundance of Reactive Oxygen Species, in Hep G2 Cells (PMID 31218727)
- triptolide results in increased reactive oxygen species metabolic process, in Hepatocytes, Cell Line, Transformed (PMID 34758665)
- [triptolide results in increased reactive oxygen species metabolic process] which results in increased abundance of Reactive Oxygen Species, in Hepatocytes, Cell Line, Transformed (PMID 34758665)
- triptolide results in increased regulation of cellular response to stress, in Hep G2 Cells (PMID 31218727)
- triptolide affects regulation of mitochondrial membrane potential, in HeLa Cells, Mitochondria (PMID 36990132)
- triptolide inhibits the reaction [[Allura Red AC Dye results in increased serotonin secretion] which results in increased secretion of Serotonin], in Pancreas, Cell Line, Tumor (PMID 36539404)
- triptolide inhibits the reaction [[Dithiothreitol results in increased stress granule assembly] which affects the localization of CCN2 mRNA], in HeLa Cells (PMID 34244458)
- triptolide inhibits the reaction [[Dithiothreitol results in increased stress granule assembly] which affects the localization of HSP90B1 mRNA], in HeLa Cells (PMID 34244458)
- triptolide inhibits the reaction [[Dithiothreitol results in increased stress granule assembly] which affects the localization of NCL mRNA], in HeLa Cells (PMID 34244458)
- [catalpol co-treated with Saponins] inhibits the reaction [triptolide results in decreased superoxide dismutase activity], in Hepatocytes, Cell Line (PMID 30682494)
- catalpol inhibits the reaction [triptolide results in decreased superoxide dismutase activity], in Hepatocytes, Cell Line (PMID 30682494)
- Chlormethiazole inhibits the reaction [triptolide results in decreased superoxide dismutase activity], in Hepatocytes, Cell Line, Transformed (PMID 34758665)
- NFE2L2 protein affects the reaction [[catalpol co-treated with Saponins] inhibits the reaction [triptolide results in decreased superoxide dismutase activity]], in Hepatocytes, Cell Line (PMID 30682494)
- pyrazole promotes the reaction [triptolide results in decreased superoxide dismutase activity], in Hepatocytes, Cell Line, Transformed (PMID 34758665)
- Saponins inhibits the reaction [triptolide results in decreased superoxide dismutase activity], in Hepatocytes, Cell Line (PMID 30682494)
- triptolide results in decreased superoxide dismutase activity, in Hepatocytes, Cell Line (PMID 30682494)
- triptolide results in decreased superoxide dismutase activity, in Hepatocytes, Cell Line, Transformed (PMID 34758665)
- triptolide promotes the reaction [Colforsin results in increased testosterone secretion], in Adrenal Cortex, Cell Line, Tumor (PMID 31557376)
